Colistin
Homo sapiens, Comparative Toxicogenomics Database, MeSH D003091

Colistin results in increased expression of protein:
- BECN1, NOX4, TGFB1 (PMID 35378205)

Colistin results in decreased expression of protein:
- BCL2, BCL2L1 (PMID 35378205)

Colistin results in increased activity of protein:
- CASP3, CASP9 (PMID 35378205)

Colistin results in increased expression of mRNA:
- NOX4, TGFB1 (PMID 35378205)

Colistin results in increased secretion of protein:
- OGA, TNF (PMID 31132327)

Colistin results in decreased expression of protein modified form:
- AKT1 (PMID 35378205)

Colistin results in decreased phosphorylation of protein:
- AKT1 (PMID 35378205)

Interactions in context:
- Sirolimus inhibits the reaction [Colistin results in decreased expression of BCL2 protein] (PMID 35378205)
- Sirolimus inhibits the reaction [Colistin results in decreased expression of BCL2L1 protein] (PMID 35378205)
- 4-(5-benzo(1,3)dioxol-5-yl-4-pyridin-2-yl-1H-imidazol-2-yl)benzamide inhibits the reaction [Colistin results in increased activity of CASP3 protein] (PMID 35378205)
- MitoTEMPO inhibits the reaction [Colistin results in increased activity of CASP3 protein] (PMID 35378205)
- setanaxib inhibits the reaction [Colistin results in increased activity of CASP3 protein] (PMID 35378205)
- Sirolimus inhibits the reaction [Colistin results in increased activity of CASP3 protein] (PMID 35378205)
- 4-(5-benzo(1,3)dioxol-5-yl-4-pyridin-2-yl-1H-imidazol-2-yl)benzamide inhibits the reaction [Colistin results in increased activity of CASP9 protein] (PMID 35378205)
- MitoTEMPO inhibits the reaction [Colistin results in increased activity of CASP9 protein] (PMID 35378205)
- setanaxib inhibits the reaction [Colistin results in increased activity of CASP9 protein] (PMID 35378205)
- Sirolimus inhibits the reaction [Colistin results in increased activity of CASP9 protein] (PMID 35378205)
- MRGPRX2 protein affects the reaction [Colistin results in increased secretion of OGA protein] (PMID 31132327)
- MRGPRX2 protein results in increased susceptibility to Colistin (PMID 31132327)

Effects on cell and tissue processes:
- Colistin results in increased cell death, in Kidney Tubules, Proximal, Epithelial Cells, Cell Line (PMID 24189134)
- Colistin affects cellular calcium ion homeostasis, in Mast Cells, Cell Line, Intracellular Space (PMID 31132327)
- [MRGPRX2 protein results in increased susceptibility to Colistin] which affects cellular calcium ion homeostasis, in HEK293 Cells, Intracellular Space (PMID 31132327)
- Colistin results in increased histamine secretion by mast cell, in Mast Cells, Cell Line (PMID 31132327)
- [Colistin results in increased mast cell degranulation] which results in increased histamine secretion by mast cell, in Mast Cells, Cell Line (PMID 31132327)
- Colistin results in increased mast cell degranulation, in Mast Cells, Cell Line (PMID 31132327)
- [Colistin results in increased mast cell degranulation] which results in increased secretion of Histamine, in Mast Cells, Cell Line (PMID 31132327)
- [Colistin results in increased mast cell degranulation] which results in increased secretion of OGA protein, in Mast Cells, Cell Line (PMID 31132327)
- [Colistin results in increased mast cell degranulation] which results in increased secretion of Prostaglandin D2, in Mast Cells, Cell Line (PMID 31132327)
- [Colistin results in increased mast cell degranulation] which results in increased secretion of TNF protein, in Mast Cells, Cell Line (PMID 31132327)
- MRGPRX2 protein affects the reaction [[Colistin results in increased mast cell degranulation] which results in increased secretion of OGA protein], in Mast Cells, Cell Line (PMID 31132327)
- Colistin results in increased negative regulation of apoptotic process, in A549 Cells (PMID 35378205)
- 2-(4-morpholinyl)-8-phenyl-4H-1-benzopyran-4-one promotes the reaction [Colistin results in increased negative regulation of cell population proliferation], in A549 Cells (PMID 35378205)
- Chloroquine promotes the reaction [Colistin results in increased negative regulation of cell population proliferation], in A549 Cells (PMID 35378205)
- Colistin results in increased negative regulation of cell population proliferation, in A549 Cells (PMID 35378205)
- Sirolimus inhibits the reaction [Colistin results in increased negative regulation of cell population proliferation], in A549 Cells (PMID 35378205)
- Colistin results in increased negative regulation of mitochondrial membrane potential, in A549 Cells, Mitochondria (PMID 35378205)
- Sirolimus inhibits the reaction [Colistin results in increased negative regulation of mitochondrial membrane potential], in A549 Cells (PMID 35378205)
- Colistin results in increased negative regulation of reactive oxygen species biosynthetic process, in A549 Cells, Mitochondria (PMID 35378205)
- 2-(4-morpholinyl)-8-phenyl-4H-1-benzopyran-4-one promotes the reaction [Colistin results in increased positive regulation of apoptotic process], in A549 Cells (PMID 35378205)
- 4-(5-benzo(1,3)dioxol-5-yl-4-pyridin-2-yl-1H-imidazol-2-yl)benzamide inhibits the reaction [Colistin results in increased positive regulation of apoptotic process], in A549 Cells (PMID 35378205)
- Chloroquine promotes the reaction [Colistin results in increased positive regulation of apoptotic process], in A549 Cells (PMID 35378205)
- MitoTEMPO inhibits the reaction [Colistin results in increased positive regulation of apoptotic process], in A549 Cells (PMID 35378205)
- setanaxib inhibits the reaction [Colistin results in increased positive regulation of apoptotic process], in A549 Cells (PMID 35378205)
- Sirolimus inhibits the reaction [Colistin results in increased positive regulation of apoptotic process], in A549 Cells (PMID 35378205)
- Colistin results in increased positive regulation of autophagosome assembly, in A549 Cells (PMID 35378205)
- Colistin results in increased positive regulation of autophagosome maturation, in A549 Cells (PMID 35378205)
- 4-(5-benzo(1,3)dioxol-5-yl-4-pyridin-2-yl-1H-imidazol-2-yl)benzamide inhibits the reaction [Colistin results in increased positive regulation of reactive oxygen species biosynthetic process], in A549 Cells, Mitochondria (PMID 35378205)
- MitoTEMPO inhibits the reaction [Colistin results in increased positive regulation of reactive oxygen species biosynthetic process], in A549 Cells, Mitochondria (PMID 35378205)
- setanaxib inhibits the reaction [Colistin results in increased positive regulation of reactive oxygen species biosynthetic process], in A549 Cells, Mitochondria (PMID 35378205)
- Colistin promotes the reaction [Chloroquine results in increased protein lipidation involved in autophagosome assembly], in A549 Cells (PMID 35378205)
- Colistin results in increased protein lipidation involved in autophagosome assembly, in A549 Cells (PMID 35378205)
